Target: GLRX5
Organism: Homo sapiens
Identifier: Q86SX6
Protein name: Glutaredoxin-related protein 5, mitochondrial

Regulation collected from pathway and interaction resources:
1. FOXP3 (Forkhead box protein P3) regulates transcription of GLRX5 [HTRIdb; PMID 20554955]
2. Binding partners, no direction known: BOLA1 [HINT, IntAct; PMID 27499296, 27532772, 27532773, 33961781]; BOLA3 [BioGRID, HINT, HuRI, IntAct; PMID 30137089, 27499296, 27532772, 27532773, 32296183, 34063696]; HSCB [HINT, IntAct; PMID 24606901, 28380382]

Intercellular roles and location: intracellular